phyllocladan-16α-ol biosynthetic gene cluster from Diaporthe amygdali (MIBiG BGC0000687)

Organism: Diaporthe amygdali (NCBI taxon 1214568)
Biosynthetic class: terpene
Locus: AB254158.1
Annotation: completeness unknown, quality questionable.

Compounds
phyllocladan-16α-ol: C20H34O, 290.2610 Da; SMILES C[C@]12CCCC([C@@H]1CC[C@]34[C@@H]2CCC(C3)[C@](C4)(C)O)(C)C; database ids pubchem:56928121

Genes, in cluster order
ctg1_orf000000 (98 aa, - strand)
ctg1_orf00001 (849 aa, + strand)
ctg1_orf0002 (309 aa, - strand). predicted role: biosynthetic, additional; domains p450
ctg1_orf003 (123 aa, + strand)
ctg1_orf04 (183 aa, + strand)
ctg1_orf5 (244 aa, - strand). predicted role: biosynthetic, additional; domains p450
ctg1_orf6 (259 aa, + strand)

References: PMID 18391465